Gpr180 mouse PMID:37111058
GO-CAM causal activity model. Organism: Mus musculus.
Gene products: Gpr180

Activities:
1. activity of Gpr180 [mutant phenotype: PMID 37111058]
   is causally upstream of or within fat cell differentiation [mutant phenotype: PMID 37111058]
2. activity of Gpr180 [mutant phenotype: PMID 37111058]
   is causally upstream of or within generation of precursor metabolites and energy [mutant phenotype: PMID 37111058]
3. activity of Gpr180 [mutant phenotype: PMID 37111058]
   is causally upstream of or within lipid metabolic process [mutant phenotype: PMID 37111058]
4. activity of Gpr180 [mutant phenotype: PMID 37111058]
   is causally upstream of or within response to food [mutant phenotype: PMID 37111058]
5. activity of Gpr180 [mutant phenotype: PMID 37111058]
   is causally upstream of or within gene expression [mutant phenotype: PMID 37111058]
6. activity of Gpr180 [direct assay: PMID 37111058]
   is causally upstream of or within protein phosphorylation [direct assay: PMID 37111058]